Text mining of the figure suggests these Homo sapiens genes: LBP, TLR2, TLR6, RAC1, TOLLIP, TIRAP, CTSK, TLR3, TRAF6, TRAF3, TAB2, PDC, IRF1, IRF3, CD40, CD36

Caption: Mapping of TLR signalling pathway in ACLF patients. Each gene in the KEGG TLR signalling network (KEGG hsa04620) was coloured according to its expression level in PMNs of the ACLF group compared with that of HCs. Genes that were significantly upregulated are coloured red, and those that were significantly downregulated are marked green. The ubiquitous expression level is indicated in grey. The gene that was shown in the blank was not measured in the experiment
Paper: Gene profiling of Toll-like receptor signalling pathways in neutrophils of patients with acute-on-chronic liver failure. Yi Zhang, et al. J Transl Med. 2021;19:465. PMC8590218, F4
Pathway figure: Gene profiling of Toll-like receptor signalling pathways in neutrophils of patients with acute-on-chronic liver failure
